# Timiperone (JAN)
KEGG drug D02035
Also called: Tolopelon (TN)

[Properties]
Formula: C22H24FN3OS
Exact mass: 397.1624
Mol weight: 397.51

[Efficacy]
Antipsychotic, Dopamine D2 receptor antagonist

[Targets]
DRD2

[Pathways of the targets]
Neuroactive ligand-receptor interaction (hsa04080)
Gap junction (hsa04540)

[Interactions]
Drug interaction

[Class]
Neuropsychiatric agent
DG01478  Dopamine antagonist
DG01474  Dopamine D2-receptor antagonist
DG03200  Antipsychotic agent
DG01940  Butyrophenone derivative

[Classification]
Therapeutic category of drugs in Japan > 1  Agents affecting nervous system and sensory organs > 11  Agents affecting central nervous system > 117  Psychotropics > 1179  Others
Drug groups > Neuropsychiatric agent > DG01478  Dopamine antagonist > DG01474  Dopamine D2-receptor antagonist
Drug groups > Neuropsychiatric agent > DG03200  Antipsychotic agent > DG01940  Butyrophenone derivative
Target-based classification of drugs > G Protein-coupled receptors > Rhodopsin family > Dopamine > DRD2

[Comment]
Butyropnenone derivative
Therapeutic category: 1179
Product: D02035<JP>

[Cross-references]
CAS: 57648-21-2
PubChem: 7849097
LigandBox: D02035
NIKKAJI: J3.521A
